RHEA:20852: P-type H(+)-exporting transporter

Enzyme classification: EC 7.1.2.1, P-type H(+)-exporting transporter
Equation: ATP + H2O + H(+)(in) = ADP + phosphate + 2 H(+)(out)
Left side:
- ATP [ATP(4−)]: CHEBI:30616; formula C10H12N5O13P3, charge -4; SMILES Nc1ncnc2c1ncn2[C@@H]1O[C@H](COP(=O)([O-])OP(=O)([O-])OP(=O)([O-])[O-])[C@@H](O)[C@H]1O
- H2O [water]: CHEBI:15377; formula H2O, charge 0; SMILES O
- H(+) [hydron] (inside): CHEBI:15378; formula H, charge 1; SMILES [H+]
Right side:
- ADP [ADP(3−)]: CHEBI:456216; formula C10H12N5O10P2, charge -3; SMILES Nc1ncnc2c1ncn2[C@@H]1O[C@H](COP(=O)([O-])OP(=O)([O-])[O-])[C@@H](O)[C@H]1O
- phosphate [hydrogenphosphate]: CHEBI:43474; formula HO4P, charge -2; SMILES O=P([O-])([O-])O
- 2 x H(+) [hydron] (outside): CHEBI:15378; formula H, charge 1; SMILES [H+]
Reaction SMILES (left to right): NC1=NC=NC2=C1N=CN2[C@@H]1O[C@H](COP(=O)([O-])OP(=O)([O-])OP(=O)([O-])[O-])[C@@H](O)[C@H]1O.[H]O[H].[H+]>>NC1=NC=NC2=C1N=CN2[C@@H]1O[C@H](COP(=O)([O-])OP(=O)([O-])[O-])[C@@H](O)[C@H]1O.O=P([O-])([O-])O.[H+].[H+]
Status: approved, transport across a membrane, chemically balanced.
Gene Ontology function: GO:0008553 P-type proton-exporting transporter activity
Cross-references: Reactome R-HSA-374916.4; MetaCyc 3.6.3.6-RXN; KEGG R00086

Enzymes curated in Swiss-Prot (34 proteins, 18 organisms):
- Candida albicans (strain SC5314 / ATCC MYA-2876) (Yeast): PMA1, Plasma membrane ATPase 1 (A0A1D8PJ01; experimental; PMID:23374681, PMID:8366041)
- Dictyostelium discoideum (Social amoeba): patB, Probable plasma membrane ATPase (P54679; physiological direction left-to-right; experimental; PMID:9421912)
- Ajellomyces capsulatus (Darling's disease fungus) (Histoplasma capsulatum): PMA1, Plasma membrane ATPase (Q07421)
- Arabidopsis thaliana (Mouse-ear cress): AHA2, ATPase 2, plasma membrane-type (P19456; curator inference); AHA3, ATPase 3, plasma membrane-type (P20431); AHA1, ATPase 1, plasma membrane-type (P20649; curator inference); AHA9, ATPase 9, plasma membrane-type (Q42556); AHA10, ATPase 10, plasma membrane-type (Q43128); AHA11, ATPase 11, plasma membrane-type (Q9LV11); AHA7, ATPase 7, plasma membrane-type (Q9LY32); AHA8, ATPase 8, plasma membrane-type (Q9M2A0); AHA6, ATPase 6, plasma membrane-type (Q9SH76); AHA5, ATPase 5, plasma membrane-type (Q9SJB3); AHA4, ATPase 4, plasma membrane-type (Q9SU58)
- Avena sativa (Oat): Plasma membrane ATPase (Q7M290)
- Candida albicans (Yeast): PMA1, Plasma membrane ATPase 1 (P28877)
- Dunaliella acidophila (Green alga) (Spermatozopsis acidophila): DHA1, Plasma membrane ATPase (P54210)
- Dunaliella bioculata (Green alga): PMA1, Plasma membrane ATPase (P54211)
- Kluyveromyces lactis (strain ATCC 8585 / CBS 2359 / DSM 70799 / NBRC 1267 / NRRL Y-1140 / WM37) (Yeast) (Candida sphaerica): PMA1, Plasma membrane ATPase (P49380)
- Leishmania donovani: H1A, Probable proton ATPase 1A (P11718); H1B, Probable proton ATPase 1B (P12522)
- Neurospora crassa (strain ATCC 24698 / 74-OR23-1A / CBS 708.71 / DSM 1257 / FGSC 987): pma-1, Plasma membrane ATPase (P07038)
- Nicotiana plumbaginifolia (Leadwort-leaved tobacco) (Tex-Mex tobacco): PMA4, Plasma membrane ATPase 4 (Q03194); PMA1, Plasma membrane ATPase 1 (Q08435); PMA3, Plasma membrane ATPase 3 (Q08436)
- Oryza sativa subsp. japonica (Rice): Os04g0656100, Plasma membrane ATPase (Q7XPY2)
- Saccharomyces cerevisiae (strain ATCC 204508 / S288c) (Baker's yeast): PMA1, Plasma membrane ATPase 1 (P05030); PMA2, Plasma membrane ATPase 2 (P19657)
- Schizosaccharomyces pombe (strain 972 / ATCC 24843) (Fission yeast): pma1, Plasma membrane ATPase 1 (P09627; physiological direction left-to-right; curator inference; PMID:2891694); pma2, Plasma membrane ATPase 2 (P28876; physiological direction left-to-right; curator inference; PMID:1833395)
- Solanum lycopersicum (Tomato) (Lycopersicon esculentum): LHA1, Plasma membrane ATPase 1 (P22180); LHA2, Plasma membrane ATPase 2 (P23980)
- Triticum aestivum (Wheat): ha1, Plasma membrane ATPase (P83970; curator inference)
- Zygosaccharomyces rouxii (Yeast) (Saccharomyces rouxii): Plasma membrane ATPase (P24545)

Literature: PMID:3005867, PMID:2425739, PMID:6461354, PMID:7642655, PMID:2144186
